tert-butyl formate (cpd33266) in ModelSEED biochemistry

formula C5H10O2, charge 0, mass 102.133; SMILES CC(C)(C)OC=O; InChIKey RUPAXCPQAAOIPB-UHFFFAOYSA-N

MetaCyc CPD-19044

Formed in:
- NAD + tert-butoxymethanol <=> NADH + H+ + tert-butyl formate (rxn46809, EC 1.1.1.M26)
Consumed in:
- H2O + tert-butyl formate => Formate + H+ + 2-methyl-2-propanol (rxn44433)